DBI (Homo sapiens): relations recorded in Comparative Toxicogenomics Database
Pathway Commons computed the links between genes from records about chemicals. Many just mean that two genes share a chemical or a treatment in the cited papers.

DBI has its expression controlled by FGF2 [PMID 37664457].
DBI has its state changed by AQP7 [PMID 11972053, 32406909]; AQP9 [PMID 11972053, 19341753, 32406909]; AS3MT [PMID 28537708, 32406909]; CTSL [PMID 23968587, 32406909]; GSTO1 [PMID 16930657, 32406909]; PNP [PMID 12928150, 19248796, 32406909]; SLCO1B1 [PMID 16479312, 32406909].
DBI is affected by 17beta-hydroxy-5alpha-androstan-3-one [PMID 16963002, 29458080, 29581250]; 4,4'-sulfonyldiphenol [PMID 34186270]; Arsenic [PMID 32525701]; Copper [PMID 20971185]; FR900359 [PMID 37730182]; aflatoxin B1 [PMID 27153756]; arsenite(3-) [PMID 32406909]; benzo[a]pyrene [PMID 33278487]; benzo[b]fluoranthene [PMID 16269432]; bisphenol A [PMID 30903817, 32145629, 37567409]; butan-1-ol [PMID 29432896]; cadmium atom [PMID 24284285]; chloropicrin [PMID 26352163]; cisplatin [PMID 27392435, 27594783]; cobalt dichloride [PMID 19376846, 24386269]; copper(II) sulfate [PMID 19549813]; crocidolite asbestos [PMID 29523930]; cyclosporin A [PMID 20106945, 25562108]; dexamethasone [PMID 25047013]; dibenz[a,h]anthracene [PMID 16269432]; dicrotophos [PMID 28302478]; disodium selenite [PMID 18175754]; hydralazine [PMID 17183730]; isobutanol [PMID 29432896]; isotretinoin [PMID 20436886].
DBI is affected by ivermectin [PMID 32959892]; menadione [PMID 20044591]; methyl methanesulfonate [PMID 23649840]; myristoyl-CoA; ozone [PMID 35430440]; paracetamol [PMID 21420995, 29067470, 33387578]; sodium arsenite [PMID 28595984, 29361514, 34032870]; temozolomide [PMID 31758290]; tert-butyl hydroperoxide [PMID 15336504]; thapsigargin [PMID 22378314]; tunicamycin [PMID 22378314, 29453283]; valproic acid [PMID 17183730].
DBI is in a complex with G3BP1.